Regulation of cholesterol biosynthesis by SREBP (SREBF1 and SREBF2) and retention by the SREBP-SCAP complex (Human)
GO-CAM causal activity model. Organism: Homo sapiens.

Activities:
1. protein serine/threonine kinase activity, enabled by AKT1 [direct assay: PMID 32322062]
   input: PCK1 [PMID 32322062]
   occurs in: cytosol [PMID 21045808]
   part of: positive regulation of protein localization to endoplasmic reticulum (part of positive regulation of lipid biosynthetic process) [PMID 32322062]
   directly positively regulates (+) step 2 (PCK1 protein serine kinase activity (using GTP as donor)) [direct assay: PMID 32322062]

2. protein serine kinase activity (using GTP as donor), enabled by PCK1 [direct assay: PMID 32322062]
   input: INSIG1 [PMID 32322062]; INSIG2 [PMID 32322062]
   occurs in: endoplasmic reticulum [PMID 32322062]
   part of: positive regulation of lipid biosynthetic process [PMID 32322062]
   directly negatively regulates (-) step 7 (INSIG1 oxysterol binding) [direct assay: PMID 32322062]; step 3 (INSIG2 oxysterol binding) [direct assay: PMID 32322062]

3. oxysterol binding, enabled by INSIG2 [direct assay: PMID 32322062]
   occurs in: endoplasmic reticulum membrane [PMID 32322062]
   part of: SREBP-SCAP complex retention in endoplasmic reticulum [PMID 15899885, PMID 32322062]
   directly positively regulates (+) step 4 (INSIG2 protein sequestering activity) [direct assay: PMID 32322062]

4. protein sequestering activity, enabled by INSIG2 [direct assay: PMID 15899885, PMID 32322062]
   input: SREBP-SCAP complex [PMID 15899885, PMID 32322062]
   occurs in: endoplasmic reticulum membrane [PMID 32322062]
   part of: SREBP-SCAP complex retention in endoplasmic reticulum [PMID 15899885, PMID 32322062]
   is causally upstream of, negative effect (-) step 6 (MBTPS1 serine-type endopeptidase activity) [direct assay: PMID 15899885, PMID 32322062]; step 5 (MBTPS1 serine-type endopeptidase activity)

5. serine-type endopeptidase activity, enabled by MBTPS1 [direct assay: PMID 21719679]
   input: SREBF1 [PMID 21719679]
   occurs in: Golgi membrane [PMID 9990022]
   part of: protein maturation [PMID 21719679]
   is causally upstream of, positive effect (+) step 13 (KPNB1 nuclear import signal receptor activity)

6. serine-type endopeptidase activity, enabled by MBTPS1 [experimental, mutant phenotype: PMID 11163209, PMID 21719679]
   input: SREBF2 [PMID 21719679]
   occurs in: Golgi membrane [PMID 9990022]
   part of: protein maturation [PMID 21719679]
   is causally upstream of, positive effect (+) step 10 (KPNB1 nuclear import signal receptor activity) [experimental, mutant phenotype: PMID 11163209, PMID 21719679]

7. oxysterol binding, enabled by INSIG1 [direct assay: PMID 32322062]
   occurs in: endoplasmic reticulum membrane [PMID 32322062]
   part of: SREBP-SCAP complex retention in endoplasmic reticulum [PMID 12202038, PMID 32322062]
   directly positively regulates (+) step 8 (INSIG1 protein sequestering activity) [direct assay: PMID 32322062]

8. protein sequestering activity, enabled by INSIG1 [direct assay: PMID 15899885, PMID 32322062]
   input: SREBP-SCAP complex [PMID 15899885, PMID 32322062]
   occurs in: endoplasmic reticulum membrane [PMID 32322062]
   part of: SREBP-SCAP complex retention in endoplasmic reticulum [PMID 15899885, PMID 32322062]
   is causally upstream of, negative effect (-) step 12 (MBTPS2 metalloendopeptidase activity) [direct assay: PMID 15899885, PMID 32322062]; step 9 (MBTPS2 metalloendopeptidase activity) [direct assay: PMID 15899885, PMID 32322062]

9. metalloendopeptidase activity, enabled by MBTPS2 [direct assay: PMID 11163209]
   input: SREBF2 [PMID 11163209]
   occurs in: Golgi membrane [GO_REF:0000024]
   part of: protein maturation [PMID 11163209]
   is causally upstream of, positive effect (+) step 10 (KPNB1 nuclear import signal receptor activity) [direct assay: PMID 11163209]

10. nuclear import signal receptor activity, enabled by KPNB1 [direct assay: PMID 14645851]
   input: SREBF2 [PMID 14645851]
   occurs in: cytoplasm [PMID 11891849]
   part of: NLS-bearing protein import into nucleus [PMID 14645851]
   is causally upstream of, positive effect (+) step 11 (SREBF2 DNA-binding transcription factor activity, RNA polymerase II-specific) [direct assay: PMID 14645851]

11. DNA-binding transcription factor activity, RNA polymerase II-specific, enabled by SREBF2 [direct assay: PMID 12177166]
   occurs in: nucleus [PMID 12202038, PMID 12242332, PMID 12941800, PMID 15358760, PMID 19098903]
   part of: positive regulation of cholesterol biosynthetic process [PMID 12177166]

12. metalloendopeptidase activity, enabled by MBTPS2 [experimental: PMID 11163209]
   input: SREBF1 [PMID 11163209]
   occurs in: Golgi membrane [GO_REF:0000024]
   part of: protein maturation [PMID 11163209]
   is causally upstream of, positive effect (+) step 13 (KPNB1 nuclear import signal receptor activity) [experimental: PMID 11163209]

13. nuclear import signal receptor activity, enabled by KPNB1 [sequence similarity: GO_REF:0000024]
   input: SREBF1 [GO_REF:0000024]
   occurs in: cytoplasm [GO_REF:0000024]
   part of: NLS-bearing protein import into nucleus [GO_REF:0000024]
   is causally upstream of, positive effect (+) step 14 (SREBF1 DNA-binding transcription factor activity, RNA polymerase II-specific) [sequence similarity: GO_REF:0000024]

14. DNA-binding transcription factor activity, RNA polymerase II-specific, enabled by SREBF1 [direct assay, mutant phenotype: PMID 12177166, PMID 32497488]
   occurs in: nucleus [PMID 15358760, PMID 32497488]
   part of: positive regulation of cholesterol biosynthetic process [PMID 12177166]

Gene products: AKT1, INSIG1, INSIG2, KPNB1, MBTPS1, MBTPS2, PCK1, SREBF1, SREBF2